Organism: Homo sapiens

Regulation collected from pathway and interaction resources:
1. FOXP3 (Forkhead box protein P3) regulates transcription of [this gene product] [HTRIdb; PMID 20554955]

Intercellular roles and location: plasma membrane, receptor

Target: TRBJ1-6
Identifier: A0A0J9YWX3
Protein name: T cell receptor beta joining 1-6